Cyp4a14 (Cytochrome P450 4A14, P20817), Rattus norvegicus

Lipid metabolism enzyme curated in SwissLipids (SLP:000000744). Curated reactions: 3.

- dodecanoate + O2 + reduced [NADPH—hemoprotein reductase] => 12-hydroxydodecanate + H+ + H2O + oxidized [NADPH—hemoprotein reductase] [RHEA:38948]
- H+ + tetradecanoate + NADPH + O2 => NADP+ + 14-hydroxytetradecanoate + H2O [RHEA:40204]
- NADPH + dodecanoate + O2 + H+ => NADP+ + (11R)-hydroxydodecanoate + H2O [RHEA:41725]